RHEA:35759: aflatoxin B synthase

Enzyme classification: EC 1.14.14.117, aflatoxin B synthase
Equation: 8-O-methylsterigmatocystin + 2 reduced [NADPH--hemoprotein reductase] + 2 O2 = aflatoxin B1 + methanol + 2 oxidized [NADPH--hemoprotein reductase] + CO2 + H2O + 2 H(+)
Left side:
- 8-O-methylsterigmatocystin: CHEBI:18171; formula C19H14O6, charge 0; SMILES COc1cccc2oc3c4c(cc(OC)c3c(=O)c12)O[C@H]1OC=C[C@@H]41
- 2 x reduced [NADPH--hemoprotein reductase]: GENERIC:11964; reactive part FMNH2 (CHEBI:57618)
- 2 x O2 [dioxygen]: CHEBI:15379; formula O2, charge 0; SMILES O=O
Right side:
- aflatoxin B1: CHEBI:2504; formula C17H12O6, charge 0; SMILES COc1cc2c(c3oc(=O)c4c(c13)CCC4=O)[C@@H]1C=CO[C@@H]1O2
- methanol: CHEBI:17790; formula CH4O, charge 0; SMILES CO
- CO2 [carbon dioxide]: CHEBI:16526; formula CO2, charge 0; SMILES O=C=O
- H2O [water]: CHEBI:15377; formula H2O, charge 0; SMILES O
- 2 x oxidized [NADPH--hemoprotein reductase]: GENERIC:11965; reactive part FMN (CHEBI:58210)
- 2 x H(+) [hydron]: CHEBI:15378; formula H, charge 1; SMILES [H+]
Reaction SMILES (left to right): [H][C@]12OC=C[C@@]1([H])C1=C(C=C(OC)C3=C1OC1=C(C3=O)C(OC)=CC=C1)O2.CC1=C(C)C=C2C(=C1)NC1=C(NC(=O)NC1=O)N2C[C@H](O)[C@H](O)[C@H](O)COP(=O)([O-])[O-].CC1=C(C)C=C2C(=C1)NC1=C(NC(=O)NC1=O)N2C[C@H](O)[C@H](O)[C@H](O)COP(=O)([O-])[O-].O=O.O=O>>[H][C@]12OC=C[C@@]1([H])C1=C3OC(=O)C4=C(CCC4=O)C3=C(OC)C=C1O2.CO.CC1=C(C)C=C2C(=C1)/N=C1/C(=O)[N-]C(=O)N=C1N2C[C@H](O)[C@H](O)[C@H](O)COP(=O)([O-])[O-].CC1=C(C)C=C2C(=C1)/N=C1/C(=O)[N-]C(=O)N=C1N2C[C@H](O)[C@H](O)[C@H](O)COP(=O)([O-])[O-].O=C=O.[H]O[H].[H+].[H+]
Status: approved, chemically balanced.
Gene Ontology function: GO:0140399 aflatoxin B synthase activity
Cross-references: MetaCyc RXN-9497; KEGG R10319

Enzymes curated in Swiss-Prot (4 proteins, 4 organisms):
- Aspergillus parasiticus (strain ATCC 56775 / NRRL 5862 / SRRC 143 / SU-1): aflQ, O-methylsterigmatocystin oxidoreductase (O13345; physiological direction left-to-right; experimental; PMID:11996570)
- Aspergillus flavus: ordA, O-methylsterigmatocystin oxidoreductase (P0CT93; by similarity)
- Aspergillus flavus (strain ATCC 200026 / FGSC A1120 / IAM 13836 / NRRL 3357 / JCM 12722 / SRRC 167): ordA, O-methylsterigmatocystin oxidoreductase (B8NHY4)
- Aspergillus flavus (strain ATCC MYA-384 / AF70): ordA, O-methylsterigmatocystin oxidoreductase (A0A0D9MRV9; by similarity)

Literature: PMID:9835571, PMID:1902378
